Text mining of the figure suggests these Mus musculus genes: Bax, ras, Tgfbr2, Axin2

Caption: The MSI pathway of human colon cancer. Microsatellite Instability pathway of human colon cancer.
Paper: A new stochastic and state space model of human colon cancer incorporating multiple pathways. Wai Y Tan, et al. Biol Direct. 2010;5:26-26. PMC2875223, F2
Pathway figure: The MSI pathway of human colon cancer
